divinyl ether biosynthesis II

Source: MetaCyc pathway diagram

Identifier: PWY-5409

Processes:
1. O2 + linoleate => (13S)-HPODE
   catalysed by: lipoxygenase; linoleate 13S-lipoxygenase
2. (13S)-HPODE => (9Z,11E,1'E)-12-(1'-hexenyloxy)-9,11-dodecadienoate + H2O
   catalysed by: 13-divinyl ether synthase
